ZNRF3
Type: protein
Organism: Homo sapiens
Identifier: Q9ULT6
Protein name: E3 ubiquitin-protein ligase ZNRF3

Targets:
ZNRF3 down-regulates FZD2 by relocalization. PMID 23151663
ZNRF3 down-regulates FZD2 by ubiquitination. PMID 22575959
ZNRF3 destabilizes FZD2 by ubiquitination. PMID 22575959
ZNRF3 down-regulates the quantity of FZD4 by ubiquitination. PMID 22575959
ZNRF3 down-regulates the quantity of FZD5 by ubiquitination. PMID 22575959
ZNRF3 down-regulates the quantity of FZD6 by ubiquitination. PMID 22575959
ZNRF3 down-regulates the quantity of FZD8 by ubiquitination. PMID 22575959
ZNRF3 down-regulates LRP6 by ubiquitination. PMID 22575959, PMID 23151663
ZNRF3 down-regulates the quantity of LRP6 by ubiquitination. PMID 22575959